A KEGG ortholog group

## Diseases
* Autosomal recessive peripheral neuropathy (H02345)

## Functional classification
* KEGG Orthology (KO) > Brite Hierarchies > Protein families: genetic information processing > Messenger RNA biogenesis
* KEGG Orthology (KO) > Brite Hierarchies > Protein families: genetic information processing > Chromosome and associated proteins
* Enzymes > 2. Transferases > 2.3  Acyltransferases > 2.3.1  Transferring groups other than aminoacyl groups > 2.3.1.48  histone acetyltransferase
* Messenger RNA biogenesis > Eukaryotic type > mRNA surveillance and transport factors > Transport factors > TREX-2 complex
* Chromosome and associated proteins > Eukaryotic type > Histone modification proteins > HATs (histone acetyltransferases)

Name of this ortholog: germinal-center associated nuclear protein
KEGG ortholog K24317
Symbol: MCM3AP
EC: 2.3.1.48

## Genes in model organisms
* Homo sapiens (human): MCM3AP
* Mus musculus (house mouse): Mcm3ap
* Caenorhabditis elegans (nematode): mcm-3AP
* Rattus norvegicus (rat): Mcm3ap
* Danio rerio (zebrafish): mcm3ap

## Cross-references
* GO: 0004402
* TC: 1.I.1.1.3

## References
* Abe E et al. Structure, expression, and chromosomal localization of the human gene encoding a germinal center-associated nuclear protein (GANP) that associates with MCM3 involved in the initiation of DNA replication. Gene 255:219-27 (2000) doi:10.1016/s0378-1119(00)00336-x
